Automatic matches of the figure's words to Homo sapiens gene names (unchecked): SIRT4, CPS1, OTC, ARG1, ASL

Caption: Ammonia detoxification pathway and mitochondrial sirtuins.
Paper: Urea cycle regulation by mitochondrial sirtuin, SIRT5. Takashi Nakagawa, et al. Aging (Albany NY). 2009 Jun;1(6):578-581. PMC2806029, Figure 2
Pathway figure: Ammonia detoxification pathway and mitochondrial sirtuins
